ZBTB25: pathway-derived functional interactions
Reactome functional interaction network. Organism: Homo sapiens.

- ZBTB25 is acted on by [expression control] E2F1, NFKB1.